Receptor: HNF4A
Organism: Homo sapiens
Protein name: Hepatocyte nuclear factor 4-alpha

Ligands in cell-cell communication lists:
Linoleic acid: listed by MEBOCOST, MetaLinksDB; metabolite nuclear receptor; metabolite activation
Dexamethasone: listed by MetaLinksDB; metabolite activation; score 700
Dodecanoic acid: listed by MetaLinksDB; metabolite inhibition; score 800
Myristic acid: listed by MetaLinksDB; metabolite binding; score 962; metabolite inhibition
NPPA (Natriuretic peptides A): listed by Qiao 2014